Pathway figure: Schematic model of the mechanisms of the ANA-induced apoptosis and its synergies with the cell death inducing cytokines
Paper: PDE3A inhibitor anagrelide activates death signaling pathway genes and synergizes with cell death-inducing cytokines to selectively inhibit cancer cell growth. Ran An, et al. Am J Cancer Res. 2019;9(9):1905-1921. PMC6780660, F8
Candidate Homo sapiens genes, from OCR of the figure and alias matching: CASP12, CASP7, BTG3, CASP14, CASP8, CASP9, CASP10, CASP4, CASP1, CASP2, CASP3, CASP6, TNFRSF10A, TNFRSF10B, IFNA1, PDE3A, SLFN12, TNFSF10, CASP5

Caption: A schematic model of the mechanisms of the ANA-induced apoptosis and its synergies with the cell death inducing cytokines.
